# hsa-miR-7111-3p

Organism: Homo sapiens
Source: miRTarBase
Content: experimentally tested microRNA to target interactions; genes are those of the organism named

Weak evidence from HITS-CLIP, PMID 19536157 (60):
VPS13A, LDLRAD4, CRAMP1, GRIK3, NAT14, RAB21, EMCN, ARL11, ZNF619, SYTL4, ZNF470, CARHSP1, STK40, ZSCAN16, SLC16A5, RPS9, GGA1, EIF2B5, ZSWIM9, KCNRG, TARDBP, LHX5, EDN2, MAPK1, ANKMY1,
ELP2, CMKLR1, MEF2D, ZNF724, AMOTL1, IFNAR2, TMEM178B, CLTC, AMOTL2, TYRP1, GRM8, TYRO3, GYS1, CEP43, NR2F6, POU6F1, OPA3, EXO5, ENPP5, NOAZFP, GJB7, CRISPLD2, ZG16, ACADL, ASIC4,
ARHGEF37, B4GALNT3, IL15, SLC43A1, DPYSL5, CCBE1, GMPR, TAS2R4, DNAAF9, CRTC1

Weak evidence from HITS-CLIP, PMID 21572407 (1):
TMEM184B

Weak evidence from HITS-CLIP, PMID 23313552 (8):
- TFRC (transferrin receptor)
- RSBN1 (round spermatid basic protein 1)
- PLEKHS1 (pleckstrin homology domain containing S1)
- ZNF185 (zinc finger protein 185 with LIM domain)
- HNRNPA1 (heterogeneous nuclear ribonucleoprotein A1)
- SPRING1 (SREBF pathway regulator in golgi 1)
- MBNL1 (muscleblind like splicing regulator 1)
- HNRNPA1L2 (heterogeneous nuclear ribonucleoprotein A1 like 2)

Weak evidence from HITS-CLIP, PMID 23824327 (120):
- SEL1L3 (SEL1L family member 3)
- PTGDR2 (prostaglandin D2 receptor 2)
- RBM47 (RNA binding motif protein 47)
- KANSL1 (KAT8 regulatory NSL complex subunit 1)
- STXBP2 (syntaxin binding protein 2)
- ESS2 (ess-2 spliceosome associated protein)
- DHTKD1 (dehydrogenase E1 and transketolase domain containing 1)
- ACSBG1 (acyl-CoA synthetase bubblegum family member 1)
- RYK (receptor like tyrosine kinase)
- ZCCHC2 (zinc finger CCHC-type containing 2)
- ZNF516 (zinc finger protein 516)
- GDAP1L1 (ganglioside induced differentiation associated protein 1 like 1)
- EHD4 (EH domain containing 4)
- CLMP (CXADR like cell adhesion molecule)
- EPPIN (epididymal peptidase inhibitor)
- ID4 (inhibitor of DNA binding 4)
- AFF3 (ALF transcription elongation factor 3)
- ZNF638 (zinc finger protein 638)
- EFTUD2 (elongation factor Tu GTP binding domain containing 2)
- POLG (DNA polymerase gamma, catalytic subunit)
- KCNN3 (potassium calcium-activated channel subfamily N member 3)
- PHF21B (PHD finger protein 21B)
- EPPIN-WFDC6 (EPPIN-WFDC6 readthrough)
- ABCC12 (ATP binding cassette subfamily C member 12)
- DSTYK (dual serine/threonine and tyrosine protein kinase)
- CCDC174 (coiled-coil domain containing 174)
- MTCL3 (MTCL family member 3)
- PLSCR1 (phospholipid scramblase 1)
- TMCC2 (transmembrane and coiled-coil domain family 2)
- ITK (IL2 inducible T cell kinase)
- POLR3D (RNA polymerase III subunit D)
- IP6K1 (inositol hexakisphosphate kinase 1)
- CDH4 (cadherin 4)
- SLC22A6 (solute carrier family 22 member 6)
- MYPN (myopalladin)
- CAMK2N1 (calcium/calmodulin dependent protein kinase II inhibitor 1)
- SMG7 (SMG7 nonsense mediated mRNA decay factor)
- OXSR1 (oxidative stress responsive kinase 1)
- REEP2 (receptor accessory protein 2)
- URGCP-MRPS24 (URGCP-MRPS24 readthrough)
- TGFBR3 (transforming growth factor beta receptor 3)
- SLC4A1 (solute carrier family 4 member 1 (Diego blood group))
- DTHD1 (death domain containing 1)
- PTGFRN (prostaglandin F2 receptor inhibitor)
- MSH6 (mutS homolog 6)
- MTFR1L (mitochondrial fission regulator 1 like)
- NLRP9 (NLR family pyrin domain containing 9)
- RAB17 (RAB17, member RAS oncogene family)
- PHAX (phosphorylated adaptor for RNA export)
- VPS13D (vacuolar protein sorting 13 homolog D)
- POU3F1 (POU class 3 homeobox 1)
- FRMD6 (FERM domain containing 6)
- TMEM45B (transmembrane protein 45B)
- SSR3 (signal sequence receptor subunit 3)
- HHIPL1 (HHIP like 1)
- TNRC6C (trinucleotide repeat containing adaptor 6C)
- DEPP1 (DEPP autophagy regulator 1)
- PLCXD3 (phosphatidylinositol specific phospholipase C X domain containing 3)
- APP (amyloid beta precursor protein)
- MTG1 (mitochondrial ribosome associated GTPase 1)
- ADAM19 (ADAM metallopeptidase domain 19)
- CSNK1G2 (casein kinase 1 gamma 2)
- FAM167B (family with sequence similarity 167 member B)
- SERPINA3 (serpin family A member 3)
- CEP104 (centrosomal protein 104)
- AMZ1 (archaelysin family metallopeptidase 1)
- PLXNA3 (plexin A3)
- DR1 (down-regulator of transcription 1)
- SHOX2 (SHOX homeobox 2)
- RALY (RALY heterogeneous nuclear ribonucleoprotein)
- CNNM4 (cyclin and CBS domain divalent metal cation transport mediator 4)
- MTSS1 (MTSS I-BAR domain containing 1)
- PAIP2B (poly(A) binding protein interacting protein 2B)
- UGT8 (UDP glycosyltransferase 8)
- ZNF518B (zinc finger protein 518B)
- SKI (SKI proto-oncogene)
- ARL3 (ARF like GTPase 3)
- BCL2L2-PABPN1 (BCL2L2-PABPN1 readthrough)
- RUNX1T1 (RUNX1 partner transcriptional co-repressor 1)
- GOLIM4 (golgi integral membrane protein 4)
- DENND5B (DENN domain containing 5B)
- LRRFIP1 (LRR binding FLII interacting protein 1)
- TBL2 (transducin beta like 2)
- GOLGA3 (golgin A3)
- TXLNB (taxilin beta)
- A4GALT (alpha 1,4-galactosyltransferase (P1PK blood group))
- OR6A2 (olfactory receptor family 6 subfamily A member 2)
- TMEM239 (transmembrane protein 239)
- SMARCE1 (SWI/SNF related BAF chromatin remodeling complex subunit E1)
- PABPN1 (poly(A) binding protein nuclear 1)
- CBX6 (chromobox 6)
- CFAP97D1 (CFAP97 domain containing 1)
- ZFP30 (ZFP30 zinc finger protein)
- LPXN (leupaxin)
- VASH1 (vasohibin 1)
- ITGA1 (integrin subunit alpha 1)
- TRAPPC2L (trafficking protein particle complex subunit 2L)
- IGLON5 (IgLON family member 5)
- SLC25A25 (solute carrier family 25 member 25)
- KRT32 (keratin 32)
- FOXE1 (forkhead box E1)
- RBMS3 (RNA binding motif single stranded interacting protein 3)
- KLHL21 (kelch like family member 21)
- ADCY6 (adenylate cyclase 6)
- CATSPER4 (cation channel sperm associated 4)
- PITPNM3 (PITPNM family member 3)
- PAGR1 (PAXIP1 associated glutamate rich protein 1)
- STC1 (stanniocalcin 1)
- ZNF281 (zinc finger protein 281)
- BARHL2 (BarH like homeobox 2)
- SLC6A8 (solute carrier family 6 member 8)
- A1CF (APOBEC1 complementation factor)
- SYNJ2BP (synaptojanin 2 binding protein)
- FAM110A (family with sequence similarity 110 member A)
- KIAA0408 (KIAA0408)
- CELSR2 (cadherin EGF LAG seven-pass G-type receptor 2)
- HIVEP3 (HIVEP zinc finger 3)
- PRSS23 (serine protease 23)
- NUDT5 (nudix hydrolase 5)
- C4orf36 (chromosome 4 open reading frame 36)

Weak evidence from HITS-CLIP, PMID 24906430 (1):
LINS1

Weak evidence from HITS-CLIP, PMID 28735896 (1):
- ERC1 (ELKS/RAB6-interacting/CAST family member 1)

Weak evidence from PAR-CLIP, PMID 20371350 (2):
EFHC1, ZNF107

Weak evidence from PAR-CLIP, PMID 21572407 (5):
HNRNPF, RBFOX2, SYAP1, VPS4B, ZNF844

Weak evidence from PAR-CLIP, PMID 22012620 (9):
- AHSA2P (activator of HSP90 ATPase homolog 2, pseudogene)
- CALHM5 (calcium homeostasis modulator family member 5)
- DPYSL2 (dihydropyrimidinase like 2)
- PDZD8 (PDZ domain containing 8)
- RAF1 (Raf-1 proto-oncogene, serine/threonine kinase)
- RUNX1 (RUNX family transcription factor 1)
- SCML2 (Scm polycomb group protein like 2)
- SPIC (Spi-C transcription factor)
- TIPARP (TCDD inducible poly(ADP-ribose) polymerase)

Weak evidence from PAR-CLIP, PMID 22100165 (1):
LUZP1

Weak evidence from PAR-CLIP, PMID 23446348 (1):
HSPA13

Weak evidence from PAR-CLIP, PMID 23592263 (6):
ADM ADRB1 FOXQ1 NAA50 NACC1 UBXN2B

Weak evidence from PAR-CLIP, PMID 26701625 (2):
- HDGF (heparin binding growth factor)
- SEPTIN8 (septin 8)

Weak evidence from PAR-CLIP, PMID 27292025 (2):
CEP57 PLA2G12A
